Automatic matches of the figure's words to Homo sapiens gene names (unchecked): PDK1, TSC1, TBC1D7, TSC2, MTOR, RHEB, SLC38A9

Caption: Schematic of the amino acid modulator arm of the mammalian target of rapamycin (mTOR) pathway. The canonical mTOR pathway (gray) and its relationship to the amino acid modulatory arm of the mTOR pathway is depicted. Several amino acid sensors (green) have been defined. The amino acid sensors SAMTOR, Sestrin 1/2, and CASTOR impact mTORC1 signaling by directly or indirectly disinhibiting the GATOR1 complex (blue). SLC38A9 functions as both an amino acid sensor and amino acid transporter coupled to the Ragulator-RAG GTPase complex. Within the amino acid modulatory arm, multiple proteins have been linked to cortical malformations and epilepsy including known variants in the components of GATOR1: DEPDC5, NPRL3, NPRL2 and multiple components of the KICSTOR complex: KPTN, SZT2, and C12 orf66
Paper: GATORopathies: The role of amino acid regulatory gene mutations in epilepsy and cortical malformations. Philip H. Iffland, et al. Epilepsia. ;60(11):2163-2173. PMC7155771, F2
Pathway figure: The amino acid modulator arm of the mammalian target of rapamycin (mTOR) pathway
